GguR regulon
Ralstonia metallidurans CH34, RegPrecise 3

Biological process: Glucarate utilization; Galactarate utilization
Regulator family: GntR/Others
Regulator locus tag: Rmet_0833
Regulog: GguR - Ralstonia
Regulator type: Transcription factor
Size: 8 genes in 6 operons
Method: comparative genomics reconstruction; positions are relative to the first gene's start codon

Regulated operons:
Operon kdgD
  Site: TGGTTGTACGATGACTT at -109 (score 4.6)
  kdgD (Rmet_4736): 5-dehydro-4-deoxyglucarate dehydratase (EC 4.2.1.41)
Operon kgsD
  Sites: ATGTCATATGATGTCTT at -98 (score 4.5); ATGATGTCTTACGACAA at -91 (score 4.4)
  kgsD (Rmet_0832): Alpha-ketoglutaric semialdehyde dehydrogenase (EC 1.2.1.26)
Operon gguR
  Site: CGGTCGTCGTATGACTT at -30 (score 4.8)
  gguR (Rmet_0833): Predicted D-glucarate or D-galactorate utilization regulator, GntR family
Operon gudP1-garD
  Site: AAGTCGTATGACGACAT at -78 (score 5.2)
  gudP1 (Rmet_4735): D-glucarate permease
  garD (Rmet_4734): D-galactarate dehydratase (EC 4.2.1.42)
Operon gudD-tctC2
  Site: AAGTCATACGACGACCG at -80 (score 4.8)
  gudD (Rmet_0834): Glucarate dehydratase (EC 4.2.1.40)
  tctC2 (Rmet_0835): Tripartite tricarboxylate transporter family receptor, putative transporter for uronates
Operon tctC1
  Sites: AAGTCATCCGACGACTG at -161 (score 5.2); TAGTTGTACGACATCCT at -44 (score 4.1)
  tctC1 (Rmet_0971): Tripartite tricarboxylate transporter family receptor, putative transporter for uronates
